Disease: Raynaud syndrome
KEGG disease H01620
Category: Cardiovascular disease

Raynaud syndrome (RS) is characterized by episodic digital ischemia induced by cold or emotional stress. Pathophysiologic mechanisms include temporary vasospasm and fixed digital artery obstruction. Although the underlying pathophysiological mechanism is unclear, alterations in activity of the peripheral adrenoceptor have been implicated, specifically an enhanced smooth muscle contraction due to overexpression or hyperactivity of postsynaptic alpha 2 receptors. RS can occur as an isolated entity, historically referred to as Raynaud disease or now primary RS, or in association with other conditions, most frequently the connective tissue diseases (eg, scleroderma, systemic lupus erythematosus, rheumatoid arthritis, and Sjogren's syndrome), often referred to as Raynaud phenomenon or secondary RS. The diagnosis is mainly clinical, based on patient descriptions of skin changes. Therapy has been focused on the use of general vasodilation strategies.

## Drugs
Isoxsuprine hydrochloride

## Subgroups
Raynaud disease
Raynaud phenomenon

## Classification
Human diseases in ICD-11 classification > 11 Diseases of the circulatory system > Diseases of arteries or arterioles > Chronic arterial occlusive disease > BD42  Raynaud phenomenon

## Cross-references
ICD-11: BD42
MeSH: D011928

## References
Landry GJ. Current medical and surgical management of Raynaud's syndrome. J Vasc Surg 57:1710-6 (2013) doi:10.1016/j.jvs.2013.03.012
Valdovinos ST and Landry GJ. Raynaud syndrome. Tech Vasc Interv Radiol 17:241-6 (2014) doi:10.1053/j.tvir.2014.11.004
